Organism: Homo sapiens
Assembly: Heterohexamer

Components:
- CSTF2 (Cleavage stimulation factor subunit 2, UniProt P33240), 2 copies
- CSTF1 (Cleavage stimulation factor subunit 1, UniProt Q05048), 2 copies
- CSTF3 (Cleavage stimulation factor subunit 3, UniProt Q12996), 2 copies

Reactome: R-HSA-72006
PDB structures: 6b3x
Evidence: physical interaction evidence used in manual assertion (ECO:0000353); intact:EBI-32710587
References: PMID 29186539, PMID 35177536, PMID 10669729

Complex: Cleavage stimulation factor complex, CSTF2 variant
Complex Portal accession: CPX-2701
Also called: CSTF complex; CSTF-77-CSTF-64-CSTF-50

Binds a G/U-rich region downstream from the cleavage site on pre-mRNAs and provides specificity for poly(A) site selection as part of the pre-mRNA 3' end processing machinery. Required to activate the CPSF complex (CPX-2698).

Properties: CSTF3 increases the affinity of the CSTF2 RNA recognition motif (RRM) for RNA by dimerizing, thus incorporating two RNA binding motifs in a single complex in close spatial proximity. However, without CSTF1, the CSTF3/CSTF2 subcomplex binds to downstream sequence elements less favorably due to the highly flexible linker region between the HAT domain and CSTF2 hinge binding site on CSTF3, which results in the random movement of the two RRMs of CSTF2. The dimerized CSTF1 acts as a clamp to restrict the flexibility of the linker region limiting the movement of the two RRMs and allowing more efficient binding to G/U- and U-rich motifs.

Gene Ontology: mRNA cleavage stimulating factor complex (GO:0005848); mRNA binding (GO:0003729); regulation of mRNA 3'-end processing (GO:0031440)